A drug

[Properties]
- Formula: C16H13N3O3
- Exact mass: 295.0957
- Mol weight: 295.29

[Efficacy]
- Anthelmintic

[Diseases]
- Gastrointestinal infection, hookworm
- Gastrointestinal infection, roundworm
- Gastrointestinal infection, pinworm
- Gastrointestinal infection, whipworm

[Targets]
- tubulin alpha
- tubulin beta

[Interactions]
- DDI search

This drug is Mebendazole (JAN/USP/INN).
KEGG drug D00368
Also called: Vermox (TN)

[Products]
- VERMOX (Janssen Pharmaceuticals)

[Classification]
- Anatomical Therapeutic Chemical (ATC) classification > P ANTIPARASITIC PRODUCTS, INSECTICIDES AND REPELLENTS > P02 ANTHELMINTICS > P02C ANTINEMATODAL AGENTS > P02CA Benzimidazole derivatives > P02CA01 Mebendazole
- USP drug classification > Antiparasitics > Anthelmintics > Mebendazole
- Therapeutic category of drugs in Japan > 6  Agents against pathologic organisms and parasites > 64  Parasitics (systemic) > 642  Anthelmintics > 6429  Others
- Antimicrobials > Antiparasitics > Antinematodal agents > Benzimidazole derivatives

[Comment]
- Benzimidazole derivative
- Therapeutic category: 6429
- ATC code: P02CA01
- Product: D00368<JP/US>

[Cross-references]
- CAS: 31431-39-7
- PubChem: 7847434
- ChEBI: 6704
- PDB-CCD: V95[PDBj]
- LigandBox: D00368
- J-GLOBAL: J2.773A
